Data on one enzyme class from the literature (BRENDA)
Substrates and products in Bos taurus: 3,5-dinitro-4-hydroxyphenylpyruvate + NADH <=> 3,5-dinitro-4-hydroxyphenyllactate + NAD+ [Zannoni 1966]; 3-(3,5-dibromo-4-hydroxyphenyl)pyruvate + NADH <=> 3-(3,5-dibromo-4-hydroxyphenyl)lactate + NAD+ [Zannoni 1966]; 3-(3,5-diiodo-4-hydroxyphenyl)pyruvate + NADH <=> 3-(3,5-diiodo-4-hydroxyphenyl)lactate + NAD+ (formation of phenyllactic acids is strongly favoured) [Zannoni 1966]; 3-bromo-4-hydroxyphenylpyruvate + NADH <=> 3-bromo-4-hydroxyphenyllactate + NAD+ [Zannoni 1966]; 3-fluorophenylpyruvate + NADH <=> 3-fluorophenyllactate + NAD+ [Zannoni 1966]; 4-hydroxyphenylpyruvate + NADH + H+ <=> 4-hydroxyphenyllactate + NAD+ [Zannoni 1966]; indolepyruvate + NADH <=> indolelactate + NAD+ [Zannoni 1966]; phenylpyruvate + NADH <=> phenyllactate + NAD+ [Zannoni 1966]
Cofactors in Bos taurus: NADH [Zannoni 1966]; NADPH (15% activity compared to NADH) [Zannoni 1966]
Inhibitors (-) in Bos taurus: 2,5-dihydroxybenzoic acid (1 mM, 44% inhibition) [Zannoni 1966]; 2,5-dihydroxyphenyllactic acid (1 mM, 20% inhibition) [Zannoni 1966]; 3,5-Diiodo-4-hydroxyphenyllactic acid (1 mM, 18% inhibition) [Zannoni 1966]; 3,5-diiodotyrosine (1 mM, 15% inhibition) [Zannoni 1966]
KM in Bos taurus: 0.043 mM for 3,5-diiodo-4-hydroxyphenylpyruvate [Zannoni 1966]; 0.052 mM for NADH [Zannoni 1966]; 1.9 mM for 4-hydroxyphenylpyruvate [Zannoni 1966]; 4.8 mM for phenylpyruvate [Zannoni 1966]
Specific activity in Bos taurus: 41.75 µmol/min/mg [Zannoni 1966]
Source tissue in Bos taurus: heart [Zannoni 1966]
pH optimum in Bos taurus: 6-7 [Zannoni 1966]
Thermal stability in Bos taurus: 62 °C (not completely inactivated after 2 min, completely inactivated above 72°C) [Zannoni 1966]; 72 °C (complete inactivation in 2 min) [Zannoni 1966]
Storage in Bos taurus: 5°C, 160 mM phosphate, pH 6.5, 1 month, 20% activity lost [Zannoni 1966]
Purification in Bos taurus: ammonium sulfate, calcium phosphate gel [Zannoni 1966]
Substrates and products in Canis lupus familiaris: 3-(3,5-diiodo-4-hydroxyphenyl)pyruvate + NADH <=> 3-(3,5-diiodo-4-hydroxyphenyl)lactate + NAD+ [Donald 1982, Takada 1977, Zannoni 1966]; phenylpyruvate + NADH <=> phenyllactate + NAD+ [Donald 1982, Takada 1977, Zannoni 1966]; indolepyruvate + NADH <=> indolelactate + NAD+ [Takada 1977, Zannoni 1966]; oxaloacetate + NADH <=> malate + NAD+ (order of activity, oxaloacetate, 3-(3,5-diiodo-4-hydroxyphenyl)pyruvate, indolepyruvate, phenylpyruvate) [Takada 1977]
Cofactors in Canis lupus familiaris: NADH [Donald 1982, Takada 1977, Zannoni 1966]
Inhibitors (-) in Canis lupus familiaris: 2,5-dihydroxybenzoic acid (0.5 mM, 60% inhibition) [Takada 1977]
KM in Canis lupus familiaris: 0.014 mM for NADH [Takada 1977]; 0.04 mM for 3,5-diiodo-4-hydroxyphenylpyruvate [Takada 1977]; 0.14 mM for oxaloacetate [Takada 1977]; 0.2 mM for Indolepyruvate [Takada 1977]; 1.6 mM for phenylpyruvate [Takada 1977]
Specific activity in Canis lupus familiaris: 1200 µmol/min/mg [Takada 1977]
Localisation in Canis lupus familiaris: cytosol [Takada 1977]
Source tissue in Canis lupus familiaris: brain [Donald 1982, Takada 1977, Zannoni 1966]; heart [Donald 1982, Takada 1977, Zannoni 1966]; kidney [Donald 1982, Takada 1977, Zannoni 1966]; liver [Donald 1982, Takada 1977, Zannoni 1966]
Subunits in Canis lupus familiaris: dimer (2 * 40000, SDS-PAGE) [Takada 1977]
Molecular weight in Canis lupus familiaris: 40000 Da (2 * 40000, SDS-PAGE) [Takada 1977]; 75000 Da (sucrose-density gradient centrifugation) [Takada 1977]
Storage in Canis lupus familiaris: -20°C, 50 mM potassium phosphate, pH 7.5, 2 months, no loss of activity [Takada 1977]; 4°C, 50 mM potassium phosphate, pH 7.5, 2 weeks, no loss of activity [Takada 1977]
Purification in Canis lupus familiaris: DEAE-cellulose, hydroxyapatite, isoelectric focusing, Sephadex G-150 [Takada 1977]
Substrates and products in Homo sapiens: 3-(3,5-diiodo-4-hydroxyphenyl)pyruvate + NADH <=> 3-(3,5-diiodo-4-hydroxyphenyl)lactate + NAD+ [Donald 1982]; 4-hydroxyphenylpyruvate + NADH + H+ <=> 4-hydroxyphenyllactate + NAD+ [Donald 1982]; phenylpyruvate + NADH <=> phenyllactate + NAD+ [Donald 1982]
Cofactors in Homo sapiens: NADH [Donald 1982]
Source tissue in Homo sapiens: adrenal gland [Donald 1982]; blood [Donald 1982]; brain [Donald 1982]; fibroblast [Donald 1982]; heart [Donald 1982]; kidney [Donald 1982]; liver [Donald 1982]; lung [Donald 1982]; muscle [Donald 1982]; placenta [Donald 1982]; spleen [Donald 1982]
Source tissue in Cavia porcellus: adrenal gland [Zannoni 1966]; blood [Zannoni 1966]; brain [Zannoni 1966]; heart [Zannoni 1966]; kidney [Zannoni 1966]; liver [Zannoni 1966]; muscle [Zannoni 1966]; thyroid gland [Zannoni 1966]

Enzyme: EC 1.1.1.96: diiodophenylpyruvate reductase.
Class: Oxidoreductases > Acting on the CH-OH group of donors > With NAD+ or NADP+ as acceptor
KEGG pathways: Biosynthesis of secondary metabolites; Carbon fixation in photosynthetic organisms; Glyoxylate and dicarboxylate metabolism; Methane metabolism; Microbial metabolism in diverse environments; Phenylalanine metabolism; Pyruvate metabolism; Tropane, piperidine and pyridine alkaloid biosynthesis; Tyrosine metabolism; Ubiquinone and other terpenoid-quinone biosynthesis
MetaCyc pathways: (S)-lactate fermentation to propanoate, acetate and hydrogen; 4-hydroxybenzoate biosynthesis I (eukaryotes); C4 photosynthetic carbon assimilation cycle, NAD-ME type; L-phenylalanine degradation IV (mammalian, via side chain); L-phenylalanine degradation VI (reductive Stickland reaction); L-tyrosine degradation V (reductive Stickland reaction); TCA cycle I (prokaryotic); TCA cycle II (plants and fungi); TCA cycle III (animals); TCA cycle IV (2-oxoglutarate decarboxylase); TCA cycle V (2-oxoglutarate synthase); TCA cycle VIII (Chlamydia); anaerobic energy metabolism (invertebrates, cytosol); formaldehyde assimilation I (serine pathway); gluconeogenesis I; gluconeogenesis III; glyoxylate cycle; incomplete reductive TCA cycle; malate/L-aspartate shuttle pathway; methylaspartate cycle; mixed acid fermentation; pyruvate fermentation to propanoate I; reductive TCA cycle I; reductive TCA cycle II; rosmarinic acid biosynthesis I; superpathway of glyoxylate cycle and fatty acid degradation; tropane alkaloids biosynthesis
BRENDA pathways: C4 and CAM-carbon fixation; alanine metabolism; citric acid cycle; methylaspartate cycle
Protein in Bos taurus: studied in [Zannoni 1966]
Protein in Canis lupus familiaris: studied in [Donald 1982, Takada 1977, Zannoni 1966]
Protein in Homo sapiens: studied in [Donald 1982]
Protein in Cavia porcellus: studied in [Zannoni 1966]

References:
[Donald 1982] Donald, L.J. A description of human aromatic alpha-keto acid reductase (1982), Ann. Hum. Genet., 46, 299-306.
[Takada 1977] Takada, Y.; Noguchi, T.; Kido, R. Purification, characterization and identification of aromatic 2-oxo acid reductase (1977), Life Sci., 20, 609-616.
[Zannoni 1966] Zannoni, V.G.; Weber, W.W. Isolation and properties of aromatic alpha-keto acid reductase (1966), J. Biol. Chem., 241, 1340-1344.